Pathway figure: Investigating the Anticancer Potential of Salvicine as a Modulator of Topoisomerase II and ROS Signaling Cascade
Paper: Investigating the Anticancer Potential of Salvicine as a Modulator of Topoisomerase II and ROS Signaling Cascade. Dipta Dey, et al. Front Oncol. 2022;12:899009. PMC9198638, F5

Caption: Salvicine-mediated anti-proliferative and/or anticancer effect pathway. As an initial step, salvicine produces reactive oxygen species (ROS) and binds to the double-strand (DS)-DNA moiety, the cysteine residue (a). At the same time, it enables disruption of the double-strand DNA (b), additionally inhibiting the rapidly proliferating cells, including cancerous cells. Salvicine directly interacts with the DNA-dependent protein kinase enzyme (DDPKE) (c), which is why the inactive enzyme functions with the inhibition of cellular growth (d), halting the rapidly propagating cancerous cells. On the contrary, the c-myc protein plays a key regulatory role during DS-DNA growth, but it directly binds with the promoter region of the c-myc gene (e) and interestingly yields a malfunction enzyme (f), which damages the DS-DNA (g) and subsequently downregulates metastasis. However, telomere repeat binding factor-2 is synthesized by the trf2 gene that plays a fundamental role in normal cells, and salvicine binds to the trf2 gene (h) and shuts down the expression of the telomerase protein (i) that induces apoptosis (j), which mediates the anticancer effect. Finally, salvicine disrupts the cell–extracellular matrix adhesion protein, mainly integrin β1 (k), which is involved in cell cycle arrest (l) and hinders neoangiogenesis (m) and even cancer metastasis.
